Caption: Schematic illustration of the mechanism of circSOBP regulating amoeboid migration of PCa cells. CircSOBP functioned as a sponge for miR‐141‐3p, and in turn upregulated the expression of MYPT1, which dephosphorylate p‐MLC2. This pathway governed the amoeboid migration of PCa cells
Paper: Novel circular RNA circSOBP governs amoeboid migration through the regulation of the miR‐141‐3p/MYPT1/p‐MLC2 axis in prostate cancer. Fan Chao, et al. Clin Transl Med. 2021 Mar;11(3):e360. PMC8002909, FIGURE 7
Pathway figure: The mechanism of circSOBP regulating amoeboid migration of PCa cells
